Reaction: diphosphate (MNXM11) + cis-octadec-11-enoyl-[acyl-carrier protein] (MNXM499521) + AMP (MNXM728294) = ATP (MNXM3) + octadecenoate (MNXM65309) + ACP (MNXM740696)
Not balanced or not checked.
Compounds:
- diphosphate (MNXM11; chebi:33019), HO7P2, charge -3, SMILES [H]OP(=O)([O-])OP(=O)([O-])[O-]
- cis-octadec-11-enoyl-[acyl-carrier protein] (MNXM499521; seedM:cpd29680)
- AMP (MNXM728294; chebi:456215), C10H12N5O7P, charge -2, SMILES NC1=NC=NC2=C1N=CN2[C@@H]1O[C@H](COP(=O)([O-])[O-])[C@@H](O)[C@H]1O
- ATP (MNXM3; chebi:30616), C10H12N5O13P3, charge -4, SMILES NC1=NC=NC2=C1N=CN2[C@@H]1O[C@H](COP(=O)([O-])OP(=O)([O-])OP(=O)([O-])[O-])[C@@H](O)[C@H]1O
- octadecenoate (MNXM65309; chebi:78049), CO2*, charge -1, SMILES [*]C(=O)[O-]
- ACP (MNXM740696; seedM:cpd11493)

The same reaction in each source database:
- ModelSEED: ATP + ACP + octadecenoate = PPi + AMP + 2 H+ + cis-octadec-11-enoyl-[acyl-carrier protein]

Names: long-chain-fatty-acid-[acyl-carrier-protein] ligase (18:1(11Z)); R_AACPS5

Source identifiers: ModelSEED rxn34744
MetaNetX MNXR180694
